# TIMELESS
Type: protein
Organism: Homo sapiens
Identifier: Q9UNS1
Protein name: Protein timeless homolog

Targets:
TIMELESS up-regulates the activity of CHEK1 by binding. PMID 23418588
TIMELESS up-regulates the activity of CRY1 by binding. PMID 23418588